# C1b-C4a:N1a+*-*+O4a:C6a-C6a
KEGG reaction class RC00018 (atom-type changes at the reaction centre, the different atoms and the matched atoms)

Substrate-product pairs:
  Glycine / Glyoxylate

Reactions:
  Glycine + H2O + 2 Ferricytochrome c <=> Glyoxylate + Ammonia + 2 Ferrocytochrome c + 2 H+ (R00364)
  4-Aminobutanoate + Glyoxylate <=> Succinate semialdehyde + Glycine (R10179)
  Glycine + Oxaloacetate <=> Glyoxylate + L-Aspartate (R00373)
  L-Alanine + Glyoxylate <=> Pyruvate + Glycine (R00369)
  L-Kynurenine + Glyoxylate <=> 4-(2-Aminophenyl)-2,4-dioxobutanoate + Glycine (R01957)
  Glycine + 2-Oxoglutarate <=> Glyoxylate + L-Glutamate (R00372)
  (S)-Ureidoglycine + Glyoxylate <=> Glycine + Oxalureate (R10908)
  Glycine + H2O + Oxygen <=> Glyoxylate + Ammonia + Hydrogen peroxide (R00366)
  L-Serine + Glyoxylate <=> Hydroxypyruvate + Glycine (R00588)
  Glycine + H2O + NAD+ <=> Glyoxylate + Ammonia + NADH + H+ (R00365)
  L-Methionine + Glyoxylate <=> 4-Methylthio-2-oxobutanoic acid + Glycine (R00652)
  Aromatic amino acid + Glyoxylate <=> Aromatic oxo acid + Glycine (R03121)

Pathways:
  Glycine, serine and threonine metabolism (rn00260)
  Glyoxylate and dicarboxylate metabolism (rn00630)
  Methane metabolism (rn00680)
  Metabolic pathways (rn01100)
  Biosynthesis of secondary metabolites (rn01110)
  Microbial metabolism in diverse environments (rn01120)
  Carbon metabolism (rn01200)

Orthologs:
  D-amino-acid oxidase [EC:1.4.3.3] (K00273)
  alanine-glyoxylate transaminase / (R)-3-amino-2-methylpropionate-pyruvate transaminase [EC:2.6.1.44 2.6.1.40] (K00827)
  alanine-glyoxylate transaminase / serine-glyoxylate transaminase / serine-pyruvate transaminase [EC:2.6.1.44 2.6.1.45 2.6.1.51] (K00830)
  (S)-ureidoglycine---glyoxylate transaminase [EC:2.6.1.112] (K00839)
  glutamate--glyoxylate aminotransferase [EC:2.6.1.4 2.6.1.2 2.6.1.44] (K14272)
